H1f7 (MGI:MGI:1917319)
Organism: Mus musculus
Type: Gene Ontology causal activity model

Annotated activities:
- H1f7 acts causally upstream of or within chromosome condensation [author statement supported by traceable reference: PMID 18689890]
- H1f7 acts causally upstream of or within nucleus organization [author statement supported by traceable reference: PMID 18689890]
Other statements:
- H1f7 (located in chromatin) [direct assay: PMID 25675407]
- H1f7 (located in nucleus (part of spermatid)) [direct assay: PMID 16765935]
- H1f7 (located in nucleus) [direct assay: PMID 17261847]